SynGO synapse annotation of Gabbr1
GO-CAM causal activity model. Organism: Mus musculus.
Rationale: Patch clamp recordings of potassium currents evoked by activation of G-protein couples GABAB R's containing subunit 1 expressed in Xenopus Oocytes. rule: NAS_MFCC-BP rationale: Protein has G-protein neurotransmitter receptor activity and is localized in the presynaptic membrane (shown with high-resolution technique). The inference to term 'G-protein coupled neurotransmitter receptor activity involved in regulation of presynaptic membrane potential (GO:0150047)' is trivial and non-controversial. Pinf_CC: [Q9Z0U4] SyNGO ID 1251 (PMID:17924569, EM). Experimental description: Expression Constructs for gb1a and gb2 Receptors-The murine gb1a (mgb1a) cDNA was constructed from two expressed sequence tags (IMAGE Consortium clone identification numbers 472408 and 319196), combined by standard PCR methods, and subcloned into the pCINeo (Stratagene) and pcDNA3.1 (Invitrogen) vectors.
Gene products: Gabbr1

Annotated activities:
1. G protein-coupled neurotransmitter receptor activity, enabled by Gabbr1 [author statement without traceable support, cell-based assay, over expression analysis, patch-clamp recording: PMID 10075644]